phosphoglucomutase (EC 5.4.2.2): catalytic mechanism

Phosphoglucomutase catalyses the transfer of a phosphate fragment between the 1- and 6-O atoms of glucose. As suggested by the enzyme's name, in its stable form it exists esterified, at the gamma-hydroxyl group of Ser116. The enzyme is involved in the glycogenolysis pathway. Once a 1-phosphate glucose molecule is released from glycogen by glycogen phosphorylase, phosphoglucomutase catalyses the interconversion of this relatively useless metabolic intermediate into 6-phosphate glucose. This metabolite can then be utilised in multiple cellular pathways including the glycolytic, pentose phosphate or biosynthetic pathways. When glucose levels are high, phosphoglucomutase can act in the opposite fashion, converting 6-phosphate glucose to 1-phosphate glucose. In combination with UDP-glucose-pyrophosphorylase and glycogen synthase, this change in equilibrium will result in the reformation of the 1-phosphate glucose monomer with a glycogen polymer.
Reference protein: Phosphoglucomutase-1, PGM1 (P00949) of Oryctolagus cuniculus (Rabbit)
Reaction: alpha-D-glucose 1-phosphate(2-) (CHEBI:58601) => alpha-D-glucose 6-phosphate(2-) (CHEBI:58225)

Catalytic residues:
- Ser117 (Ser116 in PDB 3pmg chain B, CATH 3.40.120.10), Sep: activator, covalently attached, metal ligand, nucleofuge, nucleophile, proton acceptor, proton donor
- His118 (His117 in PDB 3pmg chain B, CATH 3.40.120.10): proton acceptor, proton donor
- Lys389 (Lys388 in PDB 3pmg chain B, CATH 3.40.120.10): proton acceptor, proton donor
- Arg293 (Arg292 in PDB 3pmg chain B, CATH 3.40.120.10): electrostatic stabiliser
- Asp288 (Asp287 in PDB 3pmg chain B, CATH 3.40.120.10): metal ligand
- Asp290 (Asp289 in PDB 3pmg chain B, CATH 3.40.120.10): metal ligand
- Asp292 (Asp291 in PDB 3pmg chain B, CATH 3.40.120.10): metal ligand

Mechanism proposal 1 (rating 3 of 3): This mechanism involves the di-phosphate intermediate flipping in the active site. Such a conformational rearrangement has been identified by phosphorous and fluorine NMR studies, indicating that two glucose-phosphate binding sites are present within the active site. The final product is shown with undefined stereochemistry at the anomeric carbon, even though no direct substitution has occurred at this positions in the reaction. This stereochemistry has been inferred from similar mechanisms, where water molecules within the active site are known to racemise the stereochemistry at this position, resulting in rapid stereochemical interconversion. Since the stereochemistry does not remain defined at this position in the product, it has been annotated as interchangeable. In the first step, the phosphate group is transferred from Ser116 to the 6-oxygen group of mono-glucose to give a diphosphate intermediate. Diffusion led reorientation of the intermediate in the active site allows to re-phosphorylation of the serine from the 1-phosphate group, and formation of the 6-phosphate glucose. This step is fast compared to the first and no intermediate has ever been isolated. The mechanism requires a divalent cation, which spectrometry has shown to be bound directly to the phosphate group.
Step 1. The phosphorylated Ser116 attacks at the O6 position, forming a phospho-enzyme-substrate intermediate. This is assisted by Lys389 acting as a general acid, protonating the water molecule- the leaving group from C6.
Step 2. Ser116 is displaced by a water molecule which is activated by Lys398. The intermediate retains the phosphate group. Ser116 accepts a proton from His118 upon displacement.
Step 3. Ser166 is re-phosphorylated, regenerating the active site and forming the 6-phosphate glucose product. Ser116 is activated by His118. Lys389 donates a proton to the water which is displaced from the phosphate group.
Chemical components: enzyme-substrate complex formation, inferred reaction step, overall product formed, bimolecular nucleophilic substitution, native state of enzyme regenerated, enzyme-substrate complex cleavage, rate-determining step, overall reactant used, intermediate formation, proton transfer
References: The crystal structure of muscle phosphoglucomutase refined at 2.7-angstrom resolution. (PMID:1532581); Mechanism of action of rabbit muscle phosphoglucomutase. Rate of enzyme phosphate turnover studied with a rapid mixing technique. (PMID:4830239); Fluorine-19 NMR investigations of the catalytic mechanism of phosphoglucomutase using fluorinated substrates and inhibitors (PMID:1531026); Studies on recombinant Acetobacter xylinum α-phosphoglucomutase (PMID:9337869); Mechanistic Insights on Human Phosphoglucomutase Revealed by Transition Path Sampling and Molecular Dynamics Calculations. (PMID:29131453)
